Organism: Homo sapiens

Ligands in cell-cell communication lists:
BMP2 (Bone morphogenetic protein 2): listed by ConnectomeDB2025, LIANA consensus, NicheNet v1, connectomeDB2020; secreted ligand; predicted; PMID 15671031, 23029472
PDCD1LG2 (Programmed cell death 1 ligand 2): listed by ConnectomeDB2025, LIANA consensus, NicheNet v2, connectomeDB2020; plasma membrane; secreted ligand; inferred from the human pair; PMID 24752301
BMP4 (Bone morphogenetic protein 4): listed by ConnectomeDB2025, LIANA consensus, connectomeDB2020; secreted ligand; PMID 15671031, 23029472
NEO1 (Neogenin): listed by Baccin 2019 (via LIANA), NicheNet v2; most lists have ligand and receptor the other way round
BMP5 (Bone morphogenetic protein 5): listed by ConnectomeDB2025; PMID 23029472
BMP6 (Bone morphogenetic protein 6): listed by ConnectomeDB2025; PMID 23029472
BMP7 (Bone morphogenetic protein 7): listed by ConnectomeDB2025; PMID 23029472

Receptor: RGMB
Protein name: Repulsive guidance molecule B